Hydrogen sulfide biosynthesis in Pseudomonas putida (strain ATCC 47054 / DSM 6125 / CFBP 8728 / NCIMB 11950 / KT2440)

Class: Sulfur metabolism

Sub-pathway: sulfite from sulfate
Step 1 of 3: Sulfate adenylyltransferase subunit 2, gene cysD (PP_1303), UniProt Q88NA9, EC 2.7.7.4
  sulfate + ATP + H(+) = adenosine 5'-phosphosulfate + diphosphate [RHEA:18133]
  Function: With CysN forms the ATP sulfurylase (ATPS) that catalyzes the adenylation of sulfate producing adenosine 5'-phosphosulfate (APS) and diphosphate, the first enzymatic step in sulfur assimilation pathway. APS synthesis involves the formation of a high-energy phosphoric-sulfuric acid anhydride bond driven by GTP hydrolysis by CysN coupled to ATP hydrolysis by CysD.
  Evidence for the pathway: by sequence model
